# STON2
Organism: Homo sapiens
Identifier: Q8WXE9
Protein name: Stonin-2

Regulation collected from pathway and interaction resources:
AR (Androgen receptor) regulates transcription of STON2 [HTRIdb; PMID 20610535]
Binding partners, no direction known: EHD1 [DOMINO, SPIKE; PMID 18200045]; EPS15 [DOMINO, HINT, HPRD, IntAct, LMPID, Lit-BM-17, SPIKE; PMID 18200045, 11381094, 35044719, 37219487, 14726597, 19380743]; EPS15L1 [DOMINO, HINT, HPRD, Lit-BM-17, SPIKE; PMID 18200045, 11381094, 33961781]; ITSN1 [HPRD, Lit-BM-17; PMID 11381094]; REPS1 [DOMINO, SPIKE; PMID 18200045]

Intercellular roles and location: intracellular, transmembrane, transmembrane predicted
SIGNOR pathways: Neurotransmitters release